fatty acid biosynthesis initiation III

Source: MetaCyc pathway diagram

Identifier: PWY-5965

Processes:
1. H+ + a malonyl-[acp] => CO2 + an acetyl-[acp]
   catalysed by: KASI
2. H+ + an acetyl-[acp] + a malonyl-[acp] => acyl-carrier protein + CO2 + an acetoacetyl-[acp]
   catalysed by: fatty acid synthase; fatty acid synthase, α subunit; KASII (inhibited by cerulenin, thiolactomycin); KASI (inhibited by iodoacetamide, cerulenin, thiolactomycin); YER061C
